Relations of Homo sapiens ALMS1-IT1 in Comparative Toxicogenomics Database, through Pathway Commons
This database curates links between chemicals and genes. Its gene-to-gene pairs are inferred by rule, often only because both genes are linked to the same chemical, so the cited papers may not show a direct effect.

ALMS1-IT1 has its expression controlled by NOG [PMID 27188386].
ALMS1-IT1 is affected by 17beta-estradiol [PMID 31614463]; benzo[a]pyrene [PMID 32234424]; bisphenol A [PMID 33670352]; clothianidin [PMID 29044138]; dorsomorphin [PMID 27188386]; leflunomide [PMID 28988120]; methylmercury chloride [PMID 28001369]; phenylmercury acetate [PMID 26272509, 27188386]; thimerosal [PMID 27188386]; valproic acid [PMID 26272509, 27188386].